# Targets of HSF1 (part 1 of 2)

Organism: Saccharomyces cerevisiae S288C
Source: Saccharomyces Genome Database

Activated targets (72):
- SSA1 (YAL005C), Hsp70 family ATPase SSA1: microarray RNA expression level, cellular response to heat; chromatin immunoprecipitation-chip
- SSA3 (YBL075C), Hsp70 family ATPase SSA3: microarray RNA expression level, cellular response to heat; chromatin immunoprecipitation-chip
- OLA1 (YBR025C), Obg-like ATPase: microarray RNA expression level, cellular response to heat
- TIP1 (YBR067C), putative lipase: microarray RNA expression level, cellular response to heat; microarray RNA expression level
- HSP26 (YBR072W), chaperone protein HSP26: microarray RNA expression level, cellular response to heat; chromatin immunoprecipitation-chip
- UBC4 (YBR082C), E2 ubiquitin-conjugating protein UBC4: microarray RNA expression level, cellular response to heat
- FES1 (YBR101C), Hsp70 nucleotide exchange factor FES1: microarray RNA expression level, cellular response to heat; chromatin immunoprecipitation-chip
- SSE2 (YBR169C), adenyl-nucleotide exchange factor SSE2: microarray RNA expression level, cellular response to heat; chromatin immunoprecipitation-chip
- APA1 (YCL050C), bifunctional AP-4-A phosphorylase/ADP sulfurylase: microarray RNA expression level, cellular response to heat; chromatin immunoprecipitation-chip
- PGK1 (YCR012W), phosphoglycerate kinase: microarray RNA expression level, cellular response to heat; microarray RNA expression level
- HSP30 (YCR021C), Hsp30p: microarray RNA expression level, cellular response to heat
- CTH1 (YDR151C), putative mRNA-binding protein CTH1: microarray RNA expression level, cellular response to heat
- CPR1 (YDR155C), peptidylprolyl isomerase CPR1: microarray RNA expression level, cellular response to heat
- HSP42 (YDR171W), heat shock protein HSP42: microarray RNA expression level, cellular response to heat; chromatin immunoprecipitation-chip
- AHA1 (YDR214W), Aha1p: microarray RNA expression level, cellular response to heat; chromatin immunoprecipitation-chip; microarray RNA expression level
- HSP78 (YDR258C), chaperone ATPase HSP78: microarray RNA expression level, cellular response to heat; chromatin immunoprecipitation-chip
- PIB1 (YDR313C), phosphatidylinositol-3-phosphate-binding ubiquitin-protein ligase: microarray RNA expression level, cellular response to heat
- RGI1 (YER067W), Rgi1p: microarray RNA expression level, cellular response to heat
- SSA4 (YER103W), Hsp70 family chaperone SSA4: microarray RNA expression level, cellular response to heat; chromatin immunoprecipitation-chip
- SPI1 (YER150W), Spi1p: microarray RNA expression level, cellular response to heat
- HSP12 (YFL014W), lipid-binding protein HSP12: microarray RNA expression level, cellular response to heat; chromatin immunoprecipitation-chip
- MDJ1 (YFL016C), Mdj1p: microarray RNA expression level, cellular response to heat; chromatin immunoprecipitation-chip
- HXK1 (YFR053C), hexokinase 1: microarray RNA expression level, cellular response to heat
- PNC1 (YGL037C), nicotinamidase: microarray RNA expression level, cellular response to heat
- CTT1 (YGR088W), catalase T: microarray RNA expression level, cellular response to heat
- VPS62 (YGR141W), Vps62p: microarray RNA expression level, cellular response to heat
- BTN2 (YGR142W), Btn2p: microarray RNA expression level, cellular response to heat; chromatin immunoprecipitation-chip
- ZPR1 (YGR211W), zinc finger-containing protein ZPR1: microarray RNA expression level, cellular response to heat; chromatin immunoprecipitation-chip
- RIE1 (YGR250C), Rie1p: microarray RNA expression level, cellular response to heat
- FSH1 (YHR049W), putative serine hydrolase: microarray RNA expression level, cellular response to heat
- CUP1-1 (YHR053C), metallothionein CUP1-1: microarray RNA expression level, cellular response to heat; microarray RNA expression level
- CUP1-2 (YHR055C), metallothionein CUP1-2: microarray RNA expression level, cellular response to heat; microarray RNA expression level
- RTC3 (YHR087W), Rtc3p: microarray RNA expression level, cellular response to heat
- HXT5 (YHR096C), hexose transporter HXT5: microarray RNA expression level, cellular response to heat
- GRE3 (YHR104W), trifunctional aldehyde reductase/xylose reductase/glucose 1-dehydrogenase (NADP(+)): microarray RNA expression level, cellular response to heat; chromatin immunoprecipitation-chip
- ENO2 (YHR174W), phosphopyruvate hydratase ENO2: microarray RNA expression level, cellular response to heat; microarray RNA expression level
- KAR2 (YJL034W), Hsp70 family ATPase KAR2: microarray RNA expression level, cellular response to heat; chromatin immunoprecipitation-chip
- MHP1 (YJL042W), Mhp1p: microarray RNA expression level, cellular response to heat
- SIP4 (YJL089W), Sip4p: microarray RNA expression level, cellular response to heat
- ROQ1 (YJL144W), Roq1p: microarray RNA expression level, cellular response to heat
- SSC1 (YJR045C), Hsp70 family ATPase SSC1: microarray RNA expression level, cellular response to heat; microarray RNA expression level
- UGP1 (YKL035W), UTP glucose-1-phosphate uridylyltransferase: microarray RNA expression level, cellular response to heat
- CWP1 (YKL096W), Cwp1p: microarray RNA expression level, cellular response to heat; microarray RNA expression level
- SDH3 (YKL141W), succinate dehydrogenase cytochrome b subunit SDH3: microarray RNA expression level, cellular response to heat
- POM33 (YLL023C), nucleoporin POM33: microarray RNA expression level, cellular response to heat
- SSA2 (YLL024C), Hsp70 family chaperone SSA2: microarray RNA expression level, cellular response to heat; microarray RNA expression level
- HSP104 (YLL026W), chaperone ATPase HSP104: microarray RNA expression level, cellular response to heat
- PER33 (YLR064W), Per33p: microarray RNA expression level, cellular response to heat
- AHP1 (YLR109W), thioredoxin peroxidase AHP1: microarray RNA expression level, cellular response to heat
- CPR6 (YLR216C), peptidylprolyl isomerase CPR6: microarray RNA expression level, cellular response to heat; chromatin immunoprecipitation-chip; microarray RNA expression level
- TMA10 (YLR327C), Tma10p: microarray RNA expression level, cellular response to heat
- CYB2 (YML054C), L-lactate dehydrogenase (cytochrome): microarray RNA expression level, cellular response to heat
- TSL1 (YML100W), trehalose 6-phosphate synthase/phosphatase complex subunit: microarray RNA expression level, cellular response to heat
- ERO1 (YML130C), ER oxidoreductin: microarray RNA expression level, cellular response to heat
- PGM2 (YMR105C), phosphoglucomutase PGM2: microarray RNA expression level, cellular response to heat; microarray RNA expression level
- ALD3 (YMR169C), aldehyde dehydrogenase (NAD(+)) ALD3: microarray RNA expression level, cellular response to heat
- ALD2 (YMR170C), aldehyde dehydrogenase (NAD(+)) ALD2: microarray RNA expression level, cellular response to heat
- HOR7 (YMR251W-A), Hor7p: microarray RNA expression level, cellular response to heat; microarray RNA expression level
- SIS1 (YNL007C), type II HSP40 co-chaperone SIS1: microarray RNA expression level, cellular response to heat; chromatin immunoprecipitation-chip; microarray RNA expression level
- YDJ1 (YNL064C), type I HSP40 co-chaperone YDJ1: microarray RNA expression level, cellular response to heat
- YGP1 (YNL160W), Ygp1p: microarray RNA expression level, cellular response to heat; microarray RNA expression level
- OPI10 (YOL032W), Opi10p: microarray RNA expression level, cellular response to heat
- DDR2 (YOL052C-A), Ddr2p: microarray RNA expression level, cellular response to heat; microarray RNA expression level
- ZEO1 (YOL109W), Zeo1p: microarray RNA expression level, cellular response to heat
- SGT2 (YOR007C), Sgt2p: microarray RNA expression level, cellular response to heat
- HSP10 (YOR020C), Hsp10p: microarray RNA expression level, cellular response to heat
- STI1 (YOR027W), Hsp90 cochaperone STI1: microarray RNA expression level, cellular response to heat; chromatin immunoprecipitation-chip
- PNS1 (YOR161C), Pns1p: microarray RNA expression level, cellular response to heat
- TYE7 (YOR344C), Tye7p: microarray RNA expression level, cellular response to heat
- SSE1 (YPL106C), adenyl-nucleotide exchange factor SSE1: microarray RNA expression level, cellular response to heat; chromatin immunoprecipitation-chip; microarray RNA expression level
- HSP82 (YPL240C), Hsp90 family chaperone HSP82: microarray RNA expression level, cellular response to heat; microarray RNA expression level
- YOP1 (YPR028W), Yop1p: microarray RNA expression level, cellular response to heat

Targets with no stated sign (406):
- RDN25-1, 25S ribosomal RNA: microarray RNA expression level
- SNR18 (snR18), ncRNA: chromatin immunoprecipitation-chip
- SNR44 (snR44), ncRNA: microarray RNA expression level
- SNR59 (snR59), ncRNA: microarray RNA expression level
- EFB1 (YAL003W), translation elongation factor 1 subunit beta: chromatin immunoprecipitation-chip; microarray RNA expression level
- CDC19 (YAL038W), pyruvate kinase CDC19: microarray RNA expression level
- GCV3 (YAL044C), glycine decarboxylase subunit H: microarray RNA expression level
- BDH1 (YAL060W), (R,R)-butanediol dehydrogenase: microarray RNA expression level
- YAR010C, gag protein: microarray RNA expression level
- PHO11 (YAR071W), acid phosphatase PHO11: microarray RNA expression level
- YAR075W: microarray RNA expression level
- HTB2 (YBL002W), histone H2B: microarray RNA expression level
- HTA2 (YBL003C), histone H2A: microarray RNA expression level
- YBL005W-A, gag protein: microarray RNA expression level
- FUS3 (YBL016W), mitogen-activated serine/threonine-protein kinase FUS3: microarray RNA expression level
- NCL1 (YBL024W), tRNA (cytosine-C5-)-methyltransferase: microarray RNA expression level
- RPL19B (YBL027W), 60S ribosomal protein eL19 RPL19B: microarray RNA expression level
- HEK2 (YBL032W), Hek2p: microarray RNA expression level
- RPS8A (YBL072C), 40S ribosomal protein eS8 RPS8A: microarray RNA expression level
- YBL077W: microarray RNA expression level
- RPL23A (YBL087C), 60S ribosomal protein uL14 RPL23A: microarray RNA expression level
- RPL32 (YBL092W), 60S ribosomal protein eL32 RPL32: microarray RNA expression level
- YBL111C, uncharacterized protein: microarray RNA expression level
- HHF1 (YBR009C), histone H4: microarray RNA expression level
- HHT1 (YBR010W), histone H3: microarray RNA expression level
- YBR012W-A, gag protein: microarray RNA expression level
- YPK3 (YBR028C), putative protein kinase YPK3: microarray RNA expression level
- RPL4A (YBR031W), 60S ribosomal protein uL4 RPL4A: microarray RNA expression level
- YRO2 (YBR054W), Yro2p: microarray RNA expression level
- BAP2 (YBR068C), branched-chain amino acid permease BAP2: microarray RNA expression level
- ECM33 (YBR078W), Ecm33p: microarray RNA expression level
- RPL19A (YBR084C-A), 60S ribosomal protein eL19 RPL19A: microarray RNA expression level
- YBR089W: microarray RNA expression level
- PHO3 (YBR092C), acid phosphatase PHO3: microarray RNA expression level
- PHO5 (YBR093C), acid phosphatase PHO5: microarray RNA expression level
- YMC2 (YBR104W), organic acid transporter: microarray RNA expression level
- TEF2 (YBR118W), translation elongation factor EF-1 alpha: microarray RNA expression level
- ICS2 (YBR157C), Ics2p: microarray RNA expression level
- AMN1 (YBR158W), Amn1p: microarray RNA expression level
- TOS1 (YBR162C), Tos1p: microarray RNA expression level
- RPS6B (YBR181C), 40S ribosomal protein eS6 RPS6B: microarray RNA expression level
- GDT1 (YBR187W), putative ribosome biosynthesis protein GDT1: microarray RNA expression level
- RPS9B (YBR189W), 40S ribosomal protein uS4 RPS9B: microarray RNA expression level
- RPL21A (YBR191W), 60S ribosomal protein eL21 RPL21A: microarray RNA expression level
- AAG1 (YBR238C), TORC1-signaling effector AAG1: microarray RNA expression level
- ARO4 (YBR249C), 3-deoxy-7-phosphoheptulonate synthase ARO4: microarray RNA expression level
- SSH1 (YBR283C), Ssh1p: microarray RNA expression level
- APE3 (YBR286W), aminopeptidase Y: microarray RNA expression level
- PHO89 (YBR296C), Pho89p: microarray RNA expression level
- YCL020W, gag protein: microarray RNA expression level
- AGP1 (YCL025C), amino acid transporter AGP1: microarray RNA expression level
- SRO9 (YCL037C), Sro9p: microarray RNA expression level
- GLK1 (YCL040W), glucokinase: microarray RNA expression level
- YCR013C: microarray RNA expression level
- RPS14A (YCR031C), 40S ribosomal protein uS11 RPS14A: microarray RNA expression level
- ELO2 (YCR034W), fatty acid elongase ELO2: microarray RNA expression level
- HCM1 (YCR065W), Hcm1p: microarray RNA expression level
- RPN4 (YDL020C), stress-regulated transcription factor RPN4: chromatin immunoprecipitation-chip
- ARP2 (YDL029W), actin-related protein 2: microarray RNA expression level
- BSC1 (YDL037C), Bsc1p: microarray RNA expression level
- STP4 (YDL048C), Stp4p: microarray RNA expression level
- SLC1 (YDL052C), 1-acylglycerol-3-phosphate O-acyltransferase SLC1: microarray RNA expression level
- RPS29B (YDL061C), 40S ribosomal protein uS14 RPS29B: microarray RNA expression level
- RPL31A (YDL075W), 60S ribosomal protein eL31 RPL31A: microarray RNA expression level
- RPP1A (YDL081C), ribosomal protein P1 RPP1A: microarray RNA expression level
- RPL13A (YDL082W), 60S ribosomal protein eL13 RPL13A: microarray RNA expression level
- RPS16B (YDL083C), 40S ribosomal protein uS9 RPS16B: microarray RNA expression level
- OPI6 (YDL096C), Dubious open reading frame; unlikely to encode a functional protein, based on available experimental and comparative sequence data; partially overlaps verified gene PMT1/YDL095W; YDL096C is not essential: microarray RNA expression level
- VCX1 (YDL128W), Vcx1p: microarray RNA expression level
- AIT1 (YDL180W), Ait1p: chromatin immunoprecipitation-chip
- VMA1 (YDL185W), H(+)-transporting V1 sector ATPase subunit A: microarray RNA expression level
- YDL228C: microarray RNA expression level
- RPL4B (YDR012W), 60S ribosomal protein uL4 RPL4B: microarray RNA expression level
- YDR034C-C, gag protein: microarray RNA expression level
- TPI1 (YDR050C), triose-phosphate isomerase TPI1: microarray RNA expression level
- PST1 (YDR055W), Pst1p: microarray RNA expression level
- RPS13 (YDR064W), 40S ribosomal protein uS15 RPS13: microarray RNA expression level
- YDR098C-A, gag protein: microarray RNA expression level
- VBA4 (YDR119W), Vba4p: microarray RNA expression level
- TRM1 (YDR120C), tRNA (guanine26-N2)-dimethyltransferase: microarray RNA expression level
- YDR154C: microarray RNA expression level
- HOM2 (YDR158W), aspartate-semialdehyde dehydrogenase: microarray RNA expression level
- YDR170W-A, gag protein: microarray RNA expression level
- HMO1 (YDR174W), Hmo1p: microarray RNA expression level
- YDR210W-A, gag protein: microarray RNA expression level
- YDR222W, uncharacterized protein: microarray RNA expression level
- HTA1 (YDR225W), histone H2A: microarray RNA expression level
- YDR261C-C, gag protein: microarray RNA expression level
- PHM6 (YDR281C), Phm6p: microarray RNA expression level
- YDR316W-A, gag protein: microarray RNA expression level
- SPC110 (YDR356W), Spc110p: microarray RNA expression level
- YDR365W-A, gag protein: microarray RNA expression level
- RPP2B (YDR382W), ribosomal protein P2 RPP2B: microarray RNA expression level
- EFT2 (YDR385W), elongation factor 2: microarray RNA expression level
- NCB2 (YDR397C), negative cofactor 2 transcription regulator complex subunit NCB2: microarray RNA expression level
- HPT1 (YDR399W), hypoxanthine phosphoribosyltransferase: microarray RNA expression level
- RPL12B (YDR418W), 60S ribosomal protein uL11 RPL12B: microarray RNA expression level
- RPS18A (YDR450W), 40S ribosomal protein uS13 RPS18A: microarray RNA expression level
- GUK1 (YDR454C), guanylate kinase: microarray RNA expression level
- MFA1 (YDR461W), mating pheromone a: microarray RNA expression level
- VMA3 (YEL027W), H(+)-transporting V0 sector ATPase subunit c: microarray RNA expression level
- GDA1 (YEL042W), guanosine diphosphatase: microarray RNA expression level
- RPL12A (YEL054C), 60S ribosomal protein uL11 RPL12A: microarray RNA expression level
- GCD11 (YER025W), translation initiation factor eIF2 subunit gamma: microarray RNA expression level
- ARB1 (YER036C), ATP-binding cassette family ATPase ARB1: microarray RNA expression level
- HIS1 (YER055C), ATP phosphoribosyltransferase: microarray RNA expression level
- FCY2 (YER056C), purine-cytosine permease: microarray RNA expression level
- RPL34A (YER056C-A), 60S ribosomal protein eL34 RPL34A: microarray RNA expression level
- GPP2 (YER062C), glycerol-1-phosphatase GPP2: microarray RNA expression level
- RNR1 (YER070W), ribonucleotide-diphosphate reductase subunit RNR1: microarray RNA expression level
- VTC1 (YER072W), Vtc1p: microarray RNA expression level
- ALD5 (YER073W), aldehyde dehydrogenase (NAD(P)(+)) ALD5: microarray RNA expression level
- MET6 (YER091C), 5-methyltetrahydropteroyltriglutamate-homocysteine S-methyltransferase: microarray RNA expression level
- RPS8B (YER102W), 40S ribosomal protein eS8 RPS8B: microarray RNA expression level
- KAP123 (YER110C), karyopherin KAP123: microarray RNA expression level
- RPL23B (YER117W), 60S ribosomal protein uL14 RPL23B: microarray RNA expression level
- SHO1 (YER118C), osmosensor SHO1: microarray RNA expression level
- DSE1 (YER124C), Dse1p: microarray RNA expression level
- RPS26B (YER131W), 40S ribosomal protein eS26 RPS26B: microarray RNA expression level
- YER137C-A, gag protein: microarray RNA expression level
- FTR1 (YER145C), high-affinity iron permease FTR1: microarray RNA expression level
- YER159C-A, gag protein: microarray RNA expression level
- PAB1 (YER165W), polyadenylate-binding protein: microarray RNA expression level
- YFL002W-B, gag protein: microarray RNA expression level
- STE2 (YFL026W), alpha-factor pheromone receptor STE2: microarray RNA expression level
- HAC1 (YFL031W), transcription factor HAC1: microarray RNA expression level
- RPL22B (YFL034C-A), 60S ribosomal protein eL22 RPL22B: microarray RNA expression level
- SAD1 (YFR005C), mRNA splicing protein SAD1: microarray RNA expression level
- RPL2A (YFR031C-A), 60S ribosomal protein uL2 RPL2A: microarray RNA expression level
- RPL29 (YFR032C-A), 60S ribosomal protein eL29 RPL29: microarray RNA expression level
- PMA1 (YGL008C), H(+)-exporting P2-type ATPase PMA1: microarray RNA expression level
- ERG4 (YGL012W), delta(24(24(1)))-sterol reductase: microarray RNA expression level
- PUF4 (YGL014W), Puf4p: microarray RNA expression level
- KAP122 (YGL016W), Kap122p: microarray RNA expression level
- SCW11 (YGL028C), putative glucan endo-1,3-beta-D-glucosidase: microarray RNA expression level
- RPL30 (YGL030W), 60S ribosomal protein eL30 RPL30: microarray RNA expression level
- RPL24A (YGL031C), 60S ribosomal protein eL24 RPL24A: microarray RNA expression level
- AGA2 (YGL032C), Aga2p: microarray RNA expression level
- YGL039W, carbonyl reductase (NADPH-dependent): microarray RNA expression level
- OLE1 (YGL055W), stearoyl-CoA 9-desaturase: microarray RNA expression level
- PYC1 (YGL062W), pyruvate carboxylase 1: microarray RNA expression level
- YGL102C: microarray RNA expression level
- RPL28 (YGL103W), 60S ribosomal protein uL15 RPL28: microarray RNA expression level
- RPS2 (YGL123W), 40S ribosomal protein uS5 RPS2: microarray RNA expression level
- RPL1B (YGL135W), 60S ribosomal protein uL1 RPL1B: microarray RNA expression level
- ROK1 (YGL171W), RNA-dependent ATPase ROK1: microarray RNA expression level
- RPS26A (YGL189C), 40S ribosomal protein eS26 RPS26A: microarray RNA expression level
- VRG4 (YGL225W), GDP-mannose transporter: microarray RNA expression level
- ADE5,7 (YGL234W), bifunctional aminoimidazole ribotide synthase/glycinamide ribotide synthase: microarray RNA expression level
- HXK2 (YGL253W), hexokinase 2: microarray RNA expression level
- UGA1 (YGR019W), 4-aminobutyrate transaminase: microarray RNA expression level
- RPS25A (YGR027C), 40S ribosomal protein eS25 RPS25A: microarray RNA expression level

Regulator gene: YGL073W, stress-responsive transcription factor HSF1
